Reaction: Acyl-CoA + Sphinganine <-> Coenzyme A + Dihydroceramide (SABIO-RK)
Pathways: Metabolic pathways; Sphingolipid metabolism
KEGG Reaction: R06517